thymidine kinase (EC 2.7.1.21): catalytic mechanism

Thymidine kinases (TK) are key enzymes in the pyrimidine salvage pathway catalyzing the phosphate transfer from ATP to thymidine (dT) in the presence of Mg2+ and thus, yielding thymidine monophosphate (dTMP) and ADP. Herpesviridae, such as Herpes simplex virus type 1, encode for their own, multifunctional TK. Unlike the very specific human cytosolic TK (TK1), it is able to phosphorylate pyrimidine as well as purine analogs and demands less stereochemical restrictions concerning the sugar moiety also accepting acyclic side chains as phosphate acceptors (e.g., aciclovir). Therefore, the difference in substrate specificity of human TK 1 and TKHSV1 is a crucial point in establishing a molecular basis for selective antiviral therapy, featuring TKHSV1 as the center of activation of antiviral drugs such as aciclovir (ACV), penciclovir, and ganciclovir (GCV). First being activated by phosphorylation by viral encoded TK, these nucleoside analogs in their triphosphate form block the viral replication by subsequently terminating DNA elongation at the viral DNA polymerase. In combination with GCV TKHSV1 is an established tool used as a prodrug-activating enzyme, so-called suicide enzyme, in gene therapy of cancer, AIDS, and in controlling graft-versus-host disease by allogenic bone marrow transplant (allo BMT).
Reference protein: Thymidine kinase, TK (Q9QNF7) of Human herpesvirus 1 (HHV-1) (Human herpes simplex virus 1)
Reaction: thymidine (CHEBI:17748) + ATP(4-) (CHEBI:30616) => ADP(3-) (CHEBI:456216) + dTMP(2-) (CHEBI:63528) + hydron (CHEBI:15378)

Mechanism proposal 1 (rating 3 of 3): The catalytic mechanism proceeds as follows: Glu83 acts as a general base to activate the acceptor group, 5'-hydroxyl group of thymidine. The activated acceptor group makes a nucleophilic attack on the transferred group, gamma-phosphate of ATP. During the transition state, the transferred group and leaving group (beta- and alpha-phosphate groups of ATP) must be stabilised by stabiliser residues, Arg/Lys cluster, along with the magnesium ion as cofactor. It is proposed Asp162 can bind to ATP or ADP through the magnesium ion, although the exact position and interactions of magnesium are unclear from published protein structures.
Step 1. Glu83 acts as a base catalyst and deprotonates thymidines 5' OH group. This increases the OH group's nucleophilicity to attack the gamma phosphate on ATP.
Step 2. Inferred deprotonation of Glu83 ready for the next round of catalysis.
Chemical components: inferred reaction step, overall product formed, bimolecular nucleophilic substitution, native state of enzyme regenerated, overall reactant used, proton transfer
References: The Rational of Catalytic Activity of Herpes Simplex Virus Thymidine Kinase: A COMBINED BIOCHEMICAL AND QUANTUM CHEMICAL STUDY (PMID:11262392); Exploring the active site of herpes simplex virus type-1 thymidine kinase by X-ray crystallography of complexes with aciclovir and other ligands (PMID:9715911); The structures of thymidine kinase from Herpes simplex virus type 1 in complex with substrates and a substrate analogue (PMID:9336833); doi:10.1016/j.str.2003.09.003

Catalytic residues:
- Asp162 (Asp162 in PDB 1kim chain A, CATH 3.40.50.300): metal ligand
- Glu225 (Glu225 in PDB 1kim chain A, CATH 3.40.50.300): electrostatic stabiliser, polar interaction
- Arg220 (Arg220 in PDB 1kim chain A, CATH 3.40.50.300): electrostatic stabiliser, polar interaction
- Arg222 (Arg222 in PDB 1kim chain A, CATH 3.40.50.300): electrostatic stabiliser, polar interaction
- Arg163 (Arg163 in PDB 1kim chain A, CATH 3.40.50.300): electrostatic stabiliser, polar interaction
- Lys62 (Lys62 in PDB 1kim chain A, CATH 3.40.50.300): electrostatic stabiliser, polar interaction
- Glu83 (Glu83 in PDB 1kim chain A, CATH 3.40.50.300): proton acceptor, proton donor
